Pathway figure: Heat Shock Protein 70 (Hsp70) as an Emerging Drug Target
Paper: Heat Shock Protein 70 (Hsp70) as an Emerging Drug Target. Christopher G. Evans, et al. J Med Chem. ;53(12):4585-4602. PMC2895966, F3
Text mining of the figure suggests these Homo sapiens genes: STUB1, BAG2

Caption: Hsp70 has been linked to multiple steps of the protein misfolding and aggregation pathway, including in preventing misfolding, blocking early stages of aggregation and in mediating the degradation of misfolded intermediates through coupling to the ubiquitin-proteasome system. The Hsp70 co-chaperones BAG2 and CHIP have both been linked to clearance of misfolded proteins. In some systems (including yeast prions), Hsp70 activity is required for fibril formation. For simplicity, this schematic encompasses broad aspects of the misfolding pathway of amyloid beta, polyglutamines and tau, although important differences likely exist. See the main text and for references.
